EC 1.14.13.116: geranylhydroquinone 3''-hydroxylase (BRENDA)
Reaction: geranylhydroquinone + NADPH + H+ + O2 = 3''-hydroxygeranylhydroquinone + NADP+ + H2O
Class: Oxidoreductases > Acting on paired donors, with incorporation or reduction of molecular oxygen > With NADH or NADPH as one donor, and incorporation of one atom of oxygen into the other donor
Synonyms: GHQ 3''-hydroxylase